MNXR176669: RXN-13336.c

Reaction: L-PHOSPHATIDATE (MNXM1107832) + ATP (MNXM3) = ADP (MNXM40333) + a 1,2-diacyl-sn-glycerol 3-diphosphate (MNXM733512)
Mass and charge balanced.
Compounds:
- L-PHOSPHATIDATE (MNXM1107832; seedM:cpd27368), C5H5O8P*2, charge -2, SMILES [*]C(=O)OC[C@H](COP(=O)([O-])[O-])OC([*])=O
- ATP (MNXM3; chebi:30616), C10H12N5O13P3, charge -4, SMILES NC1=NC=NC2=C1N=CN2[C@@H]1O[C@H](COP(=O)([O-])OP(=O)([O-])OP(=O)([O-])[O-])[C@@H](O)[C@H]1O
- ADP (MNXM40333; chebi:456216), C10H12N5O10P2, charge -3, SMILES NC1=NC=NC2=C1N=CN2[C@@H]1O[C@H](COP(=O)([O-])OP(=O)([O-])[O-])[C@@H](O)[C@H]1O
- a 1,2-diacyl-sn-glycerol 3-diphosphate (MNXM733512; chebi:59996), C5H5O11P2*2, charge -3, SMILES [*]C(=O)OC[C@H](COP(=O)([O-])OP(=O)([O-])[O-])OC([*])=O
EC numbers: 2.7.4.-

The same reaction in each source database:
- ModelSEED rxn23596 (RXN-13336.c): ATP + H+ + L-PHOSPHATIDATE = ADP + DIACYLGLYCEROL-PYROPHOSPHATE
- ModelSEED rxn23597 (RXN-13336.e): ATP + H+ + L-PHOSPHATIDATE = ADP + DIACYLGLYCEROL-PYROPHOSPHATE
